A drug

Properties:
- Formula: C21H25N
- Exact mass: 291.1987
- Mol weight: 291.43

Efficacy:
- Antidepressant

Class:
- Neuropsychiatric agent
- DG01730  Non-selective monoamine reuptake inhibitor
- DG01728  Tricyclic antidepressant

This drug is Melitracen (INN).
KEGG drug D08171
Also called: Adelax (TN)

Classification:
- Anatomical Therapeutic Chemical (ATC) classification > N NERVOUS SYSTEM > N06 PSYCHOANALEPTICS > N06A ANTIDEPRESSANTS > N06AA Non-selective monoamine reuptake inhibitors > N06AA14 Melitracen
- Drug groups > Neuropsychiatric agent > DG01730  Non-selective monoamine reuptake inhibitor > DG00938  Melitracen
- Drug groups > Neuropsychiatric agent > DG01728  Tricyclic antidepressant > DG00938  Melitracen

Comment:
- ATC code: N06AA14
- Chemical structure group: DG00938

Cross-references:
- CAS: 5118-29-6
- PubChem: 96024861
- LigandBox: D08171
- NIKKAJI: J9.633D
